Caption: Monolignol biosynthetic pathway. PAL, Phenylalanine ammonia-lyase; C4H, cinnamate 4-hydroxylase; 4CL, 4-coumarate:CoA ligase; HCT, p-hydroxycinnamoyl-CoA:shikimate/quinate p-hydroxycinnamoyltransferase; C3H, p-coumaroyl-shikimic acid/quinic acid 3-hydroxylase; SAD; sinapyl alcohol dehydrogenase; H, p-hydroxyphenyl; G, guaiacyl; 5H, 5-hydroxyguaiacyl; S, syringyl; ??, direct conversion not convincingly demonstrated; ?, conversion demonstrated; 4CL??; some species have 4CL activity toward sinapic acid; CCR? and F5H?, substrate not tested; others, enzymatic activity shown in vitro. Bold arrows indicate the presumed flux throughout the metabolic grid (for further discussion, see ).
Paper: Phenolic Profiling of Caffeic Acid O-Methyltransferase-Deficient Poplar Reveals Novel Benzodioxane Oligolignols. Kris Morreel, et al. Plant Physiol. 2004 Dec;136(4):4023-4036. PMC535834, F1
Pathway figure: Monolignol biosynthetic pathway
